furfuryl alcohol
Homo sapiens, Comparative Toxicogenomics Database, MeSH C012986

Interactions in context:
- SULT1A1 protein results in increased metabolism of furfuryl alcohol (PMID 25053625, 25370010)
